Organism: Priestia megaterium (strain DSM 319 / IMG 1521) (Bacillus megaterium)

Sub-pathway: L-leucine from 3-methyl-2-oxobutanoate
Step 3 of 4: 3-isopropylmalate dehydrogenase, gene leuB (BMD_4682), UniProt P41019, EC 1.1.1.85
  (2R,3S)-3-isopropylmalate + NAD(+) = 4-methyl-2-oxopentanoate + CO2 + NADH [RHEA:32271]
  Cofactors: Mg(2+), Mn(2+)
  Location: Cytoplasm
  Function: Catalyzes the oxidation of 3-carboxy-2-hydroxy-4-methylpentanoate (3-isopropylmalate) to 3-carboxy-4-methyl-2-oxopentanoate. The product decarboxylates to 4-methyl-2 oxopentanoate (By similarity).

Pathway: L-leucine biosynthesis (amino-acid biosynthesis) in Priestia megaterium (strain DSM 319 / IMG 1521) (Bacillus megaterium).
